MNXR193850: reaction in the MetaNetX namespace

Reaction: 2 (3-amino-4-hydroxyphenyl)(methyl)arsinate (MNXM1132874) + 2 H(+) (MNXM1) = 2 (3-amino-4-hydroxyphenyl)(methyl)arsinous acid (MNXM1132877) + O2 (MNXM735438)
Mass and charge balanced.
Compounds:
- (3-amino-4-hydroxyphenyl)(methyl)arsinate (MNXM1132874; metacycM:CPD-24368), C7H9AsNO3, charge -1, SMILES C[As](=O)([O-])C1=CC(N)=C(O)C=C1
- H(+) (MNXM1; mnx:PROTON), H, charge 1, SMILES [H+]
- (3-amino-4-hydroxyphenyl)(methyl)arsinous acid (MNXM1132877; metacycM:CPD-24371), C7H10AsNO2, charge 0, SMILES C[As](O)C1=CC(N)=C(O)C=C1
- O2 (MNXM735438; chebi:15379), O2, charge 0, SMILES O=O

The same reaction in each source database:
- MetaCyc RXN-22361: 2 (3-amino-4-hydroxyphenyl)(methyl)arsinous acid + dioxygen => 2 (3-amino-4-hydroxyphenyl)(methyl)arsinate + 2 H+
